ModelSEED model template for Gram-positive bacteria, version 7. Each reaction is followed by the functional roles that bring it into a model.

H2O + NAD + D-Erythrose4-phosphate => NADH + 2 H+ + 4-Phosphoerythronate (rxn01331; conditional)
  requires: D-erythrose-4-phosphate dehydrogenase (EC 1.2.1.72)
NAD + 4-Phosphoerythronate <=> NADH + H+ + 2-Oxo-3-hydroxy-4-phosphobutanoate (rxn02939; conditional)
  requires: Erythronate-4-phosphate dehydrogenase (EC 1.1.1.290) OR 4-phosphoerythronate dehydrogenase (EC 1.1.1.290)
2-Oxoglutarate + 4-(Phosphonooxy)-threonine <=> L-Glutamate + 2-Oxo-3-hydroxy-4-phosphobutanoate (rxn03445; conditional)
  requires: Phosphoserine aminotransferase (EC 2.6.1.52)
H+ + 3-Hydroxy-2-methylpyridine-4,5-dicarboxylate => CO2 + 3-Hydroxy-2-methylpyridine-5-carboxylate (rxn02477; conditional)
NADH + O2 + 3-Hydroxy-2-methylpyridine-5-carboxylate => NAD + 2-(Acetamidomethylene)succinate (rxn02427; conditional)
2 H2O + H+ + 2-(Acetamidomethylene)succinate => CO2 + NH3 + Acetate + 4-Oxobutanoate (rxn01205; conditional)
  requires: 2-(acetamidomethylene)succinate hydrolase (EC 3.5.1.29)
H+ + 5-Pyridoxate <=> H2O + 5-Pyridoxolactone (rxn03149; gapfilling)
NADPH + O2 + 5-Pyridoxate => NADP + 2-(Acetamidomethylene)-3-(hydroxymethyl)succinate (rxn03139; conditional)
2 H2O + H+ + 2-(Acetamidomethylene)-3-(hydroxymethyl)succinate => CO2 + NH3 + Acetate + 2-(Hydroxymethyl)-4-oxobutanoate (rxn03048; conditional)
H2O + 4-(Phosphonooxy)-threonine => Phosphate + 4-Hydroxy-L-threonine (rxn03446; conditional)
  requires: Threonine synthase (EC 4.2.3.1)
NAD + 4-(Phosphonooxy)-threonine <=> NADH + H+ + 2-Amino-3-oxo-4-phosphonooxybutyrate (rxn03951; conditional)
  requires: 4-hydroxythreonine-4-phosphate dehydrogenase (EC 1.1.1.262)
H+ + 2-Amino-3-oxo-4-phosphonooxybutyrate => CO2 + 3-Amino-2-oxopropyl phosphate (rxn05116; conditional)
1-deoxy-D-xylulose5-phosphate + 3-Amino-2-oxopropyl phosphate => 2 H2O + Phosphate + H+ + Pyridoxine phosphate (rxn04070; conditional)
  requires: Pyridoxine 5'-phosphate synthase (EC 2.6.99.2)
O2 + Pyridoxine phosphate => Pyridoxal phosphate + H2O2 (rxn00209; conditional)
  requires: Pyridoxamine 5'-phosphate oxidase (EC 1.4.3.5)
H2O + Pyridoxal phosphate => Phosphate + Pyridoxal (rxn00123; conditional)
  requires: Phosphatase YbhA (EC 3.1.3.-) AND HMP-PP hydrolase (pyridoxal phosphatase) Cof, detected in genetic screen for thiamin metabolic genes AND HAD phosphatase YigL AND Phosphatase NagD predicted to act in N-acetylglucosamine utilization subsystem AND HMP-PP hydrolase (pyridoxal phosphatase) Cof, detected in genetic screen for thiamin metabolic genes (PMID:15292217)
ATP + Pyridoxal => ADP + Pyridoxal phosphate + H+ (rxn00124; conditional)
  requires: Pyridoxal kinase (EC 2.7.1.35) OR Novel pyridoxal kinase, thiD family (EC 2.7.1.35)
Pyruvate + Pyridoxamine phosphate <=> Pyridoxal phosphate + D-Alanine (rxn00848; conditional)
2-Oxoglutarate + Pyridoxamine phosphate <=> Pyridoxal phosphate + D-Glutamate (rxn01154; conditional)
2-Oxoglutarate + PM <=> D-Glutamate + Pyridoxal (rxn04071; conditional)
NAD + Pyridoxal <=> NADH + H+ + 4-Pyridoxolactone (rxn01248; conditional)
  requires: Pyridoxal 4-dehydrogenase (EC 1.1.1.107)
H2O + 4-Pyridoxolactone <=> H+ + 4-Pyridoxate (rxn02145; conditional)
  requires: 4-pyridoxolactonase (EC 3.1.1.27)
NAD + 4-Pyridoxate <=> NADH + H+ + 5-Formyl-3-hydroxy-2-methylpyridine-4-carboxylate (rxn11565; gapfilling)
L-Glutamine + Glyceraldehyde3-phosphate + D-Ribulose5-phosphate => 3 H2O + Phosphate + Pyridoxal phosphate + L-Glutamate + H+ (rxn05144; conditional)
  requires: Pyridoxal 5'-phosphate synthase (glutamine hydrolyzing), synthase subunit (EC 4.3.3.6) AND Pyridoxal 5'-phosphate synthase (glutamine hydrolyzing), glutaminase subunit (EC 4.3.3.6)
H2O + O2 + Pyridoxamine phosphate => NH3 + Pyridoxal phosphate + H2O2 (rxn00208; conditional)
  requires: Pyridoxamine 5'-phosphate oxidase (EC 1.4.3.5)
NADP + Pyridoxol <=> NADPH + H+ + Pyridoxal (rxn01249; conditional)
  requires: Pyridoxine 4-dehydrogenase PhxI (EC 1.1.1.65)
H2O + O2 + Pyridoxal => H2O2 + H+ + 4-Pyridoxate (rxn11559; conditional)
H2O + O2 + PM => NH3 + H2O2 + Pyridoxal (rxn01251; conditional)
Pyruvate + PM <=> L-Alanine + Pyridoxal (rxn01253; conditional)
  requires: Pyridoxamine-pyruvate aminotransferase (EC 2.6.1.30)
Oxaloacetate + PM <=> L-Aspartate + Pyridoxal (rxn01254; conditional)
O2 + Pyridoxol => H2O2 + Pyridoxal (rxn01252; conditional)
  requires: Pyridoxine 4-oxidase (EC 1.1.3.12)
ATP + Pyridoxol => ADP + H+ + Pyridoxine phosphate (rxn01396; conditional)
  requires: Pyridoxal kinase (EC 2.7.1.35)
H2O + Pyridoxine phosphate => Phosphate + Pyridoxol (rxn01398; conditional)
O2 + Pyridoxol => H2O2 + Isopyridoxal (rxn01397; conditional)
ATP + PM => ADP + H+ + Pyridoxamine phosphate (rxn01807; conditional)
  requires: Pyridoxal kinase (EC 2.7.1.35) OR Novel pyridoxal kinase, thiD family (EC 2.7.1.35)
Phosphate + PM <=> H2O + Pyridoxamine phosphate (rxn01808; conditional)
NADPH + O2 + 3-Hydroxy-2-methylpyridine-5-carboxylate => NADP + 2-(Acetamidomethylene)succinate (rxn02428; conditional)

The pathway above is Vitamin B6 metabolism.